A compound

[Properties]
Formula: C10H10O2
Exact mass: 162.0681
Mol weight: 162.18

The compound described above: Isosafrole
KEGG compound C10472

[Cross-references]
CAS: 120-58-1
PubChem: 12655
KNApSAcK: C00002753
NIKKAJI: J5.328G
